Curated chemical-gene interactions, Comparative Toxicogenomics Database (part 28 of 37)
Organism: Homo sapiens

- [NOG protein co-treated with the compound co-treated with dorsomorphin co-treated with 4-(5-benzo(1,3)dioxol-5-yl-4-pyridin-2-yl-1H-imidazol-2-yl)benzamide] results in decreased expression of WAC mRNA (PMID 27188386)
- [NOG protein co-treated with the compound co-treated with dorsomorphin co-treated with 4-(5-benzo(1,3)dioxol-5-yl-4-pyridin-2-yl-1H-imidazol-2-yl)benzamide] results in decreased expression of WASF3 mRNA (PMID 27188386)
- [NOG protein co-treated with the compound co-treated with dorsomorphin co-treated with 4-(5-benzo(1,3)dioxol-5-yl-4-pyridin-2-yl-1H-imidazol-2-yl)benzamide] results in decreased expression of WDFY1 mRNA (PMID 27188386)
- [NOG protein co-treated with the compound co-treated with dorsomorphin co-treated with 4-(5-benzo(1,3)dioxol-5-yl-4-pyridin-2-yl-1H-imidazol-2-yl)benzamide] results in decreased expression of WDFY3-AS2 mRNA (PMID 27188386)
- [NOG protein co-treated with the compound co-treated with dorsomorphin co-treated with 4-(5-benzo(1,3)dioxol-5-yl-4-pyridin-2-yl-1H-imidazol-2-yl)benzamide] results in decreased expression of WDFY3 mRNA (PMID 27188386)
- [NOG protein co-treated with the compound co-treated with dorsomorphin co-treated with 4-(5-benzo(1,3)dioxol-5-yl-4-pyridin-2-yl-1H-imidazol-2-yl)benzamide] results in decreased expression of WDR27 mRNA (PMID 27188386)
- [NOG protein co-treated with the compound co-treated with dorsomorphin co-treated with 4-(5-benzo(1,3)dioxol-5-yl-4-pyridin-2-yl-1H-imidazol-2-yl)benzamide] results in decreased expression of WDR59 mRNA (PMID 27188386)
- [NOG protein co-treated with the compound co-treated with dorsomorphin co-treated with 4-(5-benzo(1,3)dioxol-5-yl-4-pyridin-2-yl-1H-imidazol-2-yl)benzamide] results in decreased expression of WDR86 mRNA (PMID 27188386)
- [NOG protein co-treated with the compound co-treated with dorsomorphin co-treated with 4-(5-benzo(1,3)dioxol-5-yl-4-pyridin-2-yl-1H-imidazol-2-yl)benzamide] results in decreased expression of WEE2-AS1 mRNA (PMID 27188386)
- [NOG protein co-treated with the compound co-treated with dorsomorphin co-treated with 4-(5-benzo(1,3)dioxol-5-yl-4-pyridin-2-yl-1H-imidazol-2-yl)benzamide] results in decreased expression of WFIKKN1 mRNA (PMID 27188386)
- [NOG protein co-treated with the compound co-treated with dorsomorphin co-treated with 4-(5-benzo(1,3)dioxol-5-yl-4-pyridin-2-yl-1H-imidazol-2-yl)benzamide] results in decreased expression of WIPF2 mRNA (PMID 27188386)
- [NOG protein co-treated with the compound co-treated with dorsomorphin co-treated with 4-(5-benzo(1,3)dioxol-5-yl-4-pyridin-2-yl-1H-imidazol-2-yl)benzamide] results in decreased expression of WNK3 mRNA (PMID 27188386)
- [NOG protein co-treated with the compound co-treated with dorsomorphin co-treated with 4-(5-benzo(1,3)dioxol-5-yl-4-pyridin-2-yl-1H-imidazol-2-yl)benzamide] results in decreased expression of WNT5B mRNA (PMID 27188386)
- [NOG protein co-treated with the compound co-treated with dorsomorphin co-treated with 4-(5-benzo(1,3)dioxol-5-yl-4-pyridin-2-yl-1H-imidazol-2-yl)benzamide] results in decreased expression of WSB1 mRNA (PMID 27188386)
- [NOG protein co-treated with the compound co-treated with dorsomorphin co-treated with 4-(5-benzo(1,3)dioxol-5-yl-4-pyridin-2-yl-1H-imidazol-2-yl)benzamide] results in decreased expression of WSCD1 mRNA (PMID 27188386)
- [NOG protein co-treated with the compound co-treated with dorsomorphin co-treated with 4-(5-benzo(1,3)dioxol-5-yl-4-pyridin-2-yl-1H-imidazol-2-yl)benzamide] results in decreased expression of XIAP mRNA (PMID 27188386)
- [NOG protein co-treated with the compound co-treated with dorsomorphin co-treated with 4-(5-benzo(1,3)dioxol-5-yl-4-pyridin-2-yl-1H-imidazol-2-yl)benzamide] results in decreased expression of XYLT1 mRNA (PMID 27188386)
- [NOG protein co-treated with the compound co-treated with dorsomorphin co-treated with 4-(5-benzo(1,3)dioxol-5-yl-4-pyridin-2-yl-1H-imidazol-2-yl)benzamide] results in decreased expression of YBEY mRNA (PMID 27188386)
- [NOG protein co-treated with the compound co-treated with dorsomorphin co-treated with 4-(5-benzo(1,3)dioxol-5-yl-4-pyridin-2-yl-1H-imidazol-2-yl)benzamide] results in decreased expression of YIPF6 mRNA (PMID 27188386)
- [NOG protein co-treated with the compound co-treated with dorsomorphin co-treated with 4-(5-benzo(1,3)dioxol-5-yl-4-pyridin-2-yl-1H-imidazol-2-yl)benzamide] results in decreased expression of YPEL1 mRNA (PMID 27188386)
- [NOG protein co-treated with the compound co-treated with dorsomorphin co-treated with 4-(5-benzo(1,3)dioxol-5-yl-4-pyridin-2-yl-1H-imidazol-2-yl)benzamide] results in decreased expression of YPEL2 mRNA (PMID 27188386)
- [NOG protein co-treated with the compound co-treated with dorsomorphin co-treated with 4-(5-benzo(1,3)dioxol-5-yl-4-pyridin-2-yl-1H-imidazol-2-yl)benzamide] results in decreased expression of ZBBX mRNA (PMID 27188386)
- [NOG protein co-treated with the compound co-treated with dorsomorphin co-treated with 4-(5-benzo(1,3)dioxol-5-yl-4-pyridin-2-yl-1H-imidazol-2-yl)benzamide] results in decreased expression of ZBED3 mRNA (PMID 27188386)
- [NOG protein co-treated with the compound co-treated with dorsomorphin co-treated with 4-(5-benzo(1,3)dioxol-5-yl-4-pyridin-2-yl-1H-imidazol-2-yl)benzamide] results in decreased expression of ZBTB10 mRNA (PMID 27188386)
- [NOG protein co-treated with the compound co-treated with dorsomorphin co-treated with 4-(5-benzo(1,3)dioxol-5-yl-4-pyridin-2-yl-1H-imidazol-2-yl)benzamide] results in decreased expression of ZBTB16 mRNA (PMID 27188386)
- [NOG protein co-treated with the compound co-treated with dorsomorphin co-treated with 4-(5-benzo(1,3)dioxol-5-yl-4-pyridin-2-yl-1H-imidazol-2-yl)benzamide] results in decreased expression of ZBTB20 mRNA (PMID 27188386)
- [NOG protein co-treated with the compound co-treated with dorsomorphin co-treated with 4-(5-benzo(1,3)dioxol-5-yl-4-pyridin-2-yl-1H-imidazol-2-yl)benzamide] results in decreased expression of ZBTB21 mRNA (PMID 27188386)
- [NOG protein co-treated with the compound co-treated with dorsomorphin co-treated with 4-(5-benzo(1,3)dioxol-5-yl-4-pyridin-2-yl-1H-imidazol-2-yl)benzamide] results in decreased expression of ZBTB22 mRNA (PMID 27188386)
- [NOG protein co-treated with the compound co-treated with dorsomorphin co-treated with 4-(5-benzo(1,3)dioxol-5-yl-4-pyridin-2-yl-1H-imidazol-2-yl)benzamide] results in decreased expression of ZBTB26 mRNA (PMID 27188386)
- [NOG protein co-treated with the compound co-treated with dorsomorphin co-treated with 4-(5-benzo(1,3)dioxol-5-yl-4-pyridin-2-yl-1H-imidazol-2-yl)benzamide] results in decreased expression of ZBTB39 mRNA (PMID 27188386)
- [NOG protein co-treated with the compound co-treated with dorsomorphin co-treated with 4-(5-benzo(1,3)dioxol-5-yl-4-pyridin-2-yl-1H-imidazol-2-yl)benzamide] results in decreased expression of ZBTB3 mRNA (PMID 27188386)
- [NOG protein co-treated with the compound co-treated with dorsomorphin co-treated with 4-(5-benzo(1,3)dioxol-5-yl-4-pyridin-2-yl-1H-imidazol-2-yl)benzamide] results in decreased expression of ZBTB44 mRNA (PMID 27188386)
- [NOG protein co-treated with the compound co-treated with dorsomorphin co-treated with 4-(5-benzo(1,3)dioxol-5-yl-4-pyridin-2-yl-1H-imidazol-2-yl)benzamide] results in decreased expression of ZBTB4 mRNA (PMID 27188386)
- [NOG protein co-treated with the compound co-treated with dorsomorphin co-treated with 4-(5-benzo(1,3)dioxol-5-yl-4-pyridin-2-yl-1H-imidazol-2-yl)benzamide] results in decreased expression of ZC3H12C mRNA (PMID 27188386)
- [NOG protein co-treated with the compound co-treated with dorsomorphin co-treated with 4-(5-benzo(1,3)dioxol-5-yl-4-pyridin-2-yl-1H-imidazol-2-yl)benzamide] results in decreased expression of ZC3H6 mRNA (PMID 27188386)
- [NOG protein co-treated with the compound co-treated with dorsomorphin co-treated with 4-(5-benzo(1,3)dioxol-5-yl-4-pyridin-2-yl-1H-imidazol-2-yl)benzamide] results in decreased expression of ZDHHC9 mRNA (PMID 27188386)
- [NOG protein co-treated with the compound co-treated with dorsomorphin co-treated with 4-(5-benzo(1,3)dioxol-5-yl-4-pyridin-2-yl-1H-imidazol-2-yl)benzamide] results in decreased expression of ZEB1-AS1 mRNA (PMID 27188386)
- [NOG protein co-treated with the compound co-treated with dorsomorphin co-treated with 4-(5-benzo(1,3)dioxol-5-yl-4-pyridin-2-yl-1H-imidazol-2-yl)benzamide] results in decreased expression of ZEB1 mRNA (PMID 27188386)
- [NOG protein co-treated with the compound co-treated with dorsomorphin co-treated with 4-(5-benzo(1,3)dioxol-5-yl-4-pyridin-2-yl-1H-imidazol-2-yl)benzamide] results in decreased expression of ZFHX4-AS1 mRNA (PMID 27188386)
- [NOG protein co-treated with the compound co-treated with dorsomorphin co-treated with 4-(5-benzo(1,3)dioxol-5-yl-4-pyridin-2-yl-1H-imidazol-2-yl)benzamide] results in decreased expression of ZFHX4 mRNA (PMID 27188386)
- [NOG protein co-treated with the compound co-treated with dorsomorphin co-treated with 4-(5-benzo(1,3)dioxol-5-yl-4-pyridin-2-yl-1H-imidazol-2-yl)benzamide] results in decreased expression of ZFP14 mRNA (PMID 27188386)
- [NOG protein co-treated with the compound co-treated with dorsomorphin co-treated with 4-(5-benzo(1,3)dioxol-5-yl-4-pyridin-2-yl-1H-imidazol-2-yl)benzamide] results in decreased expression of ZFP2 mRNA (PMID 27188386)
- [NOG protein co-treated with the compound co-treated with dorsomorphin co-treated with 4-(5-benzo(1,3)dioxol-5-yl-4-pyridin-2-yl-1H-imidazol-2-yl)benzamide] results in decreased expression of ZFP41 mRNA (PMID 27188386)
- [NOG protein co-treated with the compound co-treated with dorsomorphin co-treated with 4-(5-benzo(1,3)dioxol-5-yl-4-pyridin-2-yl-1H-imidazol-2-yl)benzamide] results in decreased expression of ZFP69B mRNA (PMID 27188386)
- [NOG protein co-treated with the compound co-treated with dorsomorphin co-treated with 4-(5-benzo(1,3)dioxol-5-yl-4-pyridin-2-yl-1H-imidazol-2-yl)benzamide] results in decreased expression of ZFYVE16 mRNA (PMID 27188386)
- [NOG protein co-treated with the compound co-treated with dorsomorphin co-treated with 4-(5-benzo(1,3)dioxol-5-yl-4-pyridin-2-yl-1H-imidazol-2-yl)benzamide] results in decreased expression of ZIC2 mRNA (PMID 27188386)
- [NOG protein co-treated with the compound co-treated with dorsomorphin co-treated with 4-(5-benzo(1,3)dioxol-5-yl-4-pyridin-2-yl-1H-imidazol-2-yl)benzamide] results in decreased expression of ZIC5 mRNA (PMID 27188386)
- [NOG protein co-treated with the compound co-treated with dorsomorphin co-treated with 4-(5-benzo(1,3)dioxol-5-yl-4-pyridin-2-yl-1H-imidazol-2-yl)benzamide] results in decreased expression of ZIK1 mRNA (PMID 27188386)
- [NOG protein co-treated with the compound co-treated with dorsomorphin co-treated with 4-(5-benzo(1,3)dioxol-5-yl-4-pyridin-2-yl-1H-imidazol-2-yl)benzamide] results in decreased expression of ZKSCAN1 mRNA (PMID 27188386)
- [NOG protein co-treated with the compound co-treated with dorsomorphin co-treated with 4-(5-benzo(1,3)dioxol-5-yl-4-pyridin-2-yl-1H-imidazol-2-yl)benzamide] results in decreased expression of ZKSCAN3 mRNA (PMID 27188386)
- [NOG protein co-treated with the compound co-treated with dorsomorphin co-treated with 4-(5-benzo(1,3)dioxol-5-yl-4-pyridin-2-yl-1H-imidazol-2-yl)benzamide] results in decreased expression of ZMAT1 mRNA (PMID 27188386)
- [NOG protein co-treated with the compound co-treated with dorsomorphin co-treated with 4-(5-benzo(1,3)dioxol-5-yl-4-pyridin-2-yl-1H-imidazol-2-yl)benzamide] results in decreased expression of ZMYM2 mRNA (PMID 27188386)
- [NOG protein co-treated with the compound co-treated with dorsomorphin co-treated with 4-(5-benzo(1,3)dioxol-5-yl-4-pyridin-2-yl-1H-imidazol-2-yl)benzamide] results in decreased expression of ZMYM3 mRNA (PMID 27188386)
- [NOG protein co-treated with the compound co-treated with dorsomorphin co-treated with 4-(5-benzo(1,3)dioxol-5-yl-4-pyridin-2-yl-1H-imidazol-2-yl)benzamide] results in decreased expression of ZMYND11 mRNA (PMID 27188386)
- [NOG protein co-treated with the compound co-treated with dorsomorphin co-treated with 4-(5-benzo(1,3)dioxol-5-yl-4-pyridin-2-yl-1H-imidazol-2-yl)benzamide] results in decreased expression of ZNF101 mRNA (PMID 27188386)
- [NOG protein co-treated with the compound co-treated with dorsomorphin co-treated with 4-(5-benzo(1,3)dioxol-5-yl-4-pyridin-2-yl-1H-imidazol-2-yl)benzamide] results in decreased expression of ZNF148 mRNA (PMID 27188386)
- [NOG protein co-treated with the compound co-treated with dorsomorphin co-treated with 4-(5-benzo(1,3)dioxol-5-yl-4-pyridin-2-yl-1H-imidazol-2-yl)benzamide] results in decreased expression of ZNF177 mRNA (PMID 27188386)
- [NOG protein co-treated with the compound co-treated with dorsomorphin co-treated with 4-(5-benzo(1,3)dioxol-5-yl-4-pyridin-2-yl-1H-imidazol-2-yl)benzamide] results in decreased expression of ZNF207 mRNA (PMID 27188386)
- [NOG protein co-treated with the compound co-treated with dorsomorphin co-treated with 4-(5-benzo(1,3)dioxol-5-yl-4-pyridin-2-yl-1H-imidazol-2-yl)benzamide] results in decreased expression of ZNF214 mRNA (PMID 27188386)
- [NOG protein co-treated with the compound co-treated with dorsomorphin co-treated with 4-(5-benzo(1,3)dioxol-5-yl-4-pyridin-2-yl-1H-imidazol-2-yl)benzamide] results in decreased expression of ZNF219 mRNA (PMID 27188386)
- [NOG protein co-treated with the compound co-treated with dorsomorphin co-treated with 4-(5-benzo(1,3)dioxol-5-yl-4-pyridin-2-yl-1H-imidazol-2-yl)benzamide] results in decreased expression of ZNF226 mRNA (PMID 27188386)
- [NOG protein co-treated with the compound co-treated with dorsomorphin co-treated with 4-(5-benzo(1,3)dioxol-5-yl-4-pyridin-2-yl-1H-imidazol-2-yl)benzamide] results in decreased expression of ZNF253 mRNA (PMID 27188386)
- [NOG protein co-treated with the compound co-treated with dorsomorphin co-treated with 4-(5-benzo(1,3)dioxol-5-yl-4-pyridin-2-yl-1H-imidazol-2-yl)benzamide] results in decreased expression of ZNF254 mRNA (PMID 27188386)
- [NOG protein co-treated with the compound co-treated with dorsomorphin co-treated with 4-(5-benzo(1,3)dioxol-5-yl-4-pyridin-2-yl-1H-imidazol-2-yl)benzamide] results in decreased expression of ZNF260 mRNA (PMID 27188386)
- [NOG protein co-treated with the compound co-treated with dorsomorphin co-treated with 4-(5-benzo(1,3)dioxol-5-yl-4-pyridin-2-yl-1H-imidazol-2-yl)benzamide] results in decreased expression of ZNF271P mRNA (PMID 27188386)
- [NOG protein co-treated with the compound co-treated with dorsomorphin co-treated with 4-(5-benzo(1,3)dioxol-5-yl-4-pyridin-2-yl-1H-imidazol-2-yl)benzamide] results in decreased expression of ZNF280A mRNA (PMID 27188386)
- [NOG protein co-treated with the compound co-treated with dorsomorphin co-treated with 4-(5-benzo(1,3)dioxol-5-yl-4-pyridin-2-yl-1H-imidazol-2-yl)benzamide] results in decreased expression of ZNF280B mRNA (PMID 27188386)
- [NOG protein co-treated with the compound co-treated with dorsomorphin co-treated with 4-(5-benzo(1,3)dioxol-5-yl-4-pyridin-2-yl-1H-imidazol-2-yl)benzamide] results in decreased expression of ZNF280C mRNA (PMID 27188386)
- [NOG protein co-treated with the compound co-treated with dorsomorphin co-treated with 4-(5-benzo(1,3)dioxol-5-yl-4-pyridin-2-yl-1H-imidazol-2-yl)benzamide] results in decreased expression of ZNF287 mRNA (PMID 27188386)
- [NOG protein co-treated with the compound co-treated with dorsomorphin co-treated with 4-(5-benzo(1,3)dioxol-5-yl-4-pyridin-2-yl-1H-imidazol-2-yl)benzamide] results in decreased expression of ZNF321P mRNA (PMID 27188386)
- [NOG protein co-treated with the compound co-treated with dorsomorphin co-treated with 4-(5-benzo(1,3)dioxol-5-yl-4-pyridin-2-yl-1H-imidazol-2-yl)benzamide] results in decreased expression of ZNF33A mRNA (PMID 27188386)
- [NOG protein co-treated with the compound co-treated with dorsomorphin co-treated with 4-(5-benzo(1,3)dioxol-5-yl-4-pyridin-2-yl-1H-imidazol-2-yl)benzamide] results in decreased expression of ZNF341 mRNA (PMID 27188386)
- [NOG protein co-treated with the compound co-treated with dorsomorphin co-treated with 4-(5-benzo(1,3)dioxol-5-yl-4-pyridin-2-yl-1H-imidazol-2-yl)benzamide] results in decreased expression of ZNF346 mRNA (PMID 27188386)
- [NOG protein co-treated with the compound co-treated with dorsomorphin co-treated with 4-(5-benzo(1,3)dioxol-5-yl-4-pyridin-2-yl-1H-imidazol-2-yl)benzamide] results in decreased expression of ZNF362 mRNA (PMID 27188386)
- [NOG protein co-treated with the compound co-treated with dorsomorphin co-treated with 4-(5-benzo(1,3)dioxol-5-yl-4-pyridin-2-yl-1H-imidazol-2-yl)benzamide] results in decreased expression of ZNF382 mRNA (PMID 27188386)
- [NOG protein co-treated with the compound co-treated with dorsomorphin co-treated with 4-(5-benzo(1,3)dioxol-5-yl-4-pyridin-2-yl-1H-imidazol-2-yl)benzamide] results in decreased expression of ZNF385B mRNA (PMID 27188386)
- [NOG protein co-treated with the compound co-treated with dorsomorphin co-treated with 4-(5-benzo(1,3)dioxol-5-yl-4-pyridin-2-yl-1H-imidazol-2-yl)benzamide] results in decreased expression of ZNF385D mRNA (PMID 27188386)
- [NOG protein co-treated with the compound co-treated with dorsomorphin co-treated with 4-(5-benzo(1,3)dioxol-5-yl-4-pyridin-2-yl-1H-imidazol-2-yl)benzamide] results in decreased expression of ZNF397 mRNA (PMID 27188386)
- [NOG protein co-treated with the compound co-treated with dorsomorphin co-treated with 4-(5-benzo(1,3)dioxol-5-yl-4-pyridin-2-yl-1H-imidazol-2-yl)benzamide] results in decreased expression of ZNF416 mRNA (PMID 27188386)
- [NOG protein co-treated with the compound co-treated with dorsomorphin co-treated with 4-(5-benzo(1,3)dioxol-5-yl-4-pyridin-2-yl-1H-imidazol-2-yl)benzamide] results in decreased expression of ZNF418 mRNA (PMID 27188386)
- [NOG protein co-treated with the compound co-treated with dorsomorphin co-treated with 4-(5-benzo(1,3)dioxol-5-yl-4-pyridin-2-yl-1H-imidazol-2-yl)benzamide] results in decreased expression of ZNF428 mRNA (PMID 27188386)
- [NOG protein co-treated with the compound co-treated with dorsomorphin co-treated with 4-(5-benzo(1,3)dioxol-5-yl-4-pyridin-2-yl-1H-imidazol-2-yl)benzamide] results in decreased expression of ZNF436-AS1 mRNA (PMID 27188386)
- [NOG protein co-treated with the compound co-treated with dorsomorphin co-treated with 4-(5-benzo(1,3)dioxol-5-yl-4-pyridin-2-yl-1H-imidazol-2-yl)benzamide] results in decreased expression of ZNF436 mRNA (PMID 27188386)
- [NOG protein co-treated with the compound co-treated with dorsomorphin co-treated with 4-(5-benzo(1,3)dioxol-5-yl-4-pyridin-2-yl-1H-imidazol-2-yl)benzamide] results in decreased expression of ZNF441 mRNA (PMID 27188386)
- [NOG protein co-treated with the compound co-treated with dorsomorphin co-treated with 4-(5-benzo(1,3)dioxol-5-yl-4-pyridin-2-yl-1H-imidazol-2-yl)benzamide] results in decreased expression of ZNF462 mRNA (PMID 27188386)
- [NOG protein co-treated with the compound co-treated with dorsomorphin co-treated with 4-(5-benzo(1,3)dioxol-5-yl-4-pyridin-2-yl-1H-imidazol-2-yl)benzamide] results in decreased expression of ZNF467 mRNA (PMID 27188386)
- [NOG protein co-treated with the compound co-treated with dorsomorphin co-treated with 4-(5-benzo(1,3)dioxol-5-yl-4-pyridin-2-yl-1H-imidazol-2-yl)benzamide] results in decreased expression of ZNF470 mRNA (PMID 27188386)
- [NOG protein co-treated with the compound co-treated with dorsomorphin co-treated with 4-(5-benzo(1,3)dioxol-5-yl-4-pyridin-2-yl-1H-imidazol-2-yl)benzamide] results in decreased expression of ZNF483 mRNA (PMID 27188386)
- [NOG protein co-treated with the compound co-treated with dorsomorphin co-treated with 4-(5-benzo(1,3)dioxol-5-yl-4-pyridin-2-yl-1H-imidazol-2-yl)benzamide] results in decreased expression of ZNF500 mRNA (PMID 27188386)
- [NOG protein co-treated with the compound co-treated with dorsomorphin co-treated with 4-(5-benzo(1,3)dioxol-5-yl-4-pyridin-2-yl-1H-imidazol-2-yl)benzamide] results in decreased expression of ZNF501 mRNA (PMID 27188386)
- [NOG protein co-treated with the compound co-treated with dorsomorphin co-treated with 4-(5-benzo(1,3)dioxol-5-yl-4-pyridin-2-yl-1H-imidazol-2-yl)benzamide] results in decreased expression of ZNF503-AS2 mRNA (PMID 27188386)
- [NOG protein co-treated with the compound co-treated with dorsomorphin co-treated with 4-(5-benzo(1,3)dioxol-5-yl-4-pyridin-2-yl-1H-imidazol-2-yl)benzamide] results in decreased expression of ZNF503 mRNA (PMID 27188386)
- [NOG protein co-treated with the compound co-treated with dorsomorphin co-treated with 4-(5-benzo(1,3)dioxol-5-yl-4-pyridin-2-yl-1H-imidazol-2-yl)benzamide] results in decreased expression of ZNF510 mRNA (PMID 27188386)
- [NOG protein co-treated with the compound co-treated with dorsomorphin co-treated with 4-(5-benzo(1,3)dioxol-5-yl-4-pyridin-2-yl-1H-imidazol-2-yl)benzamide] results in decreased expression of ZNF512 mRNA (PMID 27188386)
- [NOG protein co-treated with the compound co-treated with dorsomorphin co-treated with 4-(5-benzo(1,3)dioxol-5-yl-4-pyridin-2-yl-1H-imidazol-2-yl)benzamide] results in decreased expression of ZNF513 mRNA (PMID 27188386)
- [NOG protein co-treated with the compound co-treated with dorsomorphin co-treated with 4-(5-benzo(1,3)dioxol-5-yl-4-pyridin-2-yl-1H-imidazol-2-yl)benzamide] results in decreased expression of ZNF514 mRNA (PMID 27188386)
- [NOG protein co-treated with the compound co-treated with dorsomorphin co-treated with 4-(5-benzo(1,3)dioxol-5-yl-4-pyridin-2-yl-1H-imidazol-2-yl)benzamide] results in decreased expression of ZNF518B mRNA (PMID 27188386)
- [NOG protein co-treated with the compound co-treated with dorsomorphin co-treated with 4-(5-benzo(1,3)dioxol-5-yl-4-pyridin-2-yl-1H-imidazol-2-yl)benzamide] results in decreased expression of ZNF521 mRNA (PMID 27188386)
- [NOG protein co-treated with the compound co-treated with dorsomorphin co-treated with 4-(5-benzo(1,3)dioxol-5-yl-4-pyridin-2-yl-1H-imidazol-2-yl)benzamide] results in decreased expression of ZNF529 mRNA (PMID 27188386)
- [NOG protein co-treated with the compound co-treated with dorsomorphin co-treated with 4-(5-benzo(1,3)dioxol-5-yl-4-pyridin-2-yl-1H-imidazol-2-yl)benzamide] results in decreased expression of ZNF555 mRNA (PMID 27188386)
- [NOG protein co-treated with the compound co-treated with dorsomorphin co-treated with 4-(5-benzo(1,3)dioxol-5-yl-4-pyridin-2-yl-1H-imidazol-2-yl)benzamide] results in decreased expression of ZNF564 mRNA (PMID 27188386)
- [NOG protein co-treated with the compound co-treated with dorsomorphin co-treated with 4-(5-benzo(1,3)dioxol-5-yl-4-pyridin-2-yl-1H-imidazol-2-yl)benzamide] results in decreased expression of ZNF573 mRNA (PMID 27188386)
- [NOG protein co-treated with the compound co-treated with dorsomorphin co-treated with 4-(5-benzo(1,3)dioxol-5-yl-4-pyridin-2-yl-1H-imidazol-2-yl)benzamide] results in decreased expression of ZNF579 mRNA (PMID 27188386)
- [NOG protein co-treated with the compound co-treated with dorsomorphin co-treated with 4-(5-benzo(1,3)dioxol-5-yl-4-pyridin-2-yl-1H-imidazol-2-yl)benzamide] results in decreased expression of ZNF608 mRNA (PMID 27188386)
- [NOG protein co-treated with the compound co-treated with dorsomorphin co-treated with 4-(5-benzo(1,3)dioxol-5-yl-4-pyridin-2-yl-1H-imidazol-2-yl)benzamide] results in decreased expression of ZNF618 mRNA (PMID 27188386)
- [NOG protein co-treated with the compound co-treated with dorsomorphin co-treated with 4-(5-benzo(1,3)dioxol-5-yl-4-pyridin-2-yl-1H-imidazol-2-yl)benzamide] results in decreased expression of ZNF621 mRNA (PMID 27188386)
- [NOG protein co-treated with the compound co-treated with dorsomorphin co-treated with 4-(5-benzo(1,3)dioxol-5-yl-4-pyridin-2-yl-1H-imidazol-2-yl)benzamide] results in decreased expression of ZNF628 mRNA (PMID 27188386)
- [NOG protein co-treated with the compound co-treated with dorsomorphin co-treated with 4-(5-benzo(1,3)dioxol-5-yl-4-pyridin-2-yl-1H-imidazol-2-yl)benzamide] results in decreased expression of ZNF674-AS1 mRNA (PMID 27188386)
- [NOG protein co-treated with the compound co-treated with dorsomorphin co-treated with 4-(5-benzo(1,3)dioxol-5-yl-4-pyridin-2-yl-1H-imidazol-2-yl)benzamide] results in decreased expression of ZNF678 mRNA (PMID 27188386)
- [NOG protein co-treated with the compound co-treated with dorsomorphin co-treated with 4-(5-benzo(1,3)dioxol-5-yl-4-pyridin-2-yl-1H-imidazol-2-yl)benzamide] results in decreased expression of ZNF709 mRNA (PMID 27188386)
- [NOG protein co-treated with the compound co-treated with dorsomorphin co-treated with 4-(5-benzo(1,3)dioxol-5-yl-4-pyridin-2-yl-1H-imidazol-2-yl)benzamide] results in decreased expression of ZNF710 mRNA (PMID 27188386)
- [NOG protein co-treated with the compound co-treated with dorsomorphin co-treated with 4-(5-benzo(1,3)dioxol-5-yl-4-pyridin-2-yl-1H-imidazol-2-yl)benzamide] results in decreased expression of ZNF738 mRNA (PMID 27188386)
- [NOG protein co-treated with the compound co-treated with dorsomorphin co-treated with 4-(5-benzo(1,3)dioxol-5-yl-4-pyridin-2-yl-1H-imidazol-2-yl)benzamide] results in decreased expression of ZNF740 mRNA (PMID 27188386)
- [NOG protein co-treated with the compound co-treated with dorsomorphin co-treated with 4-(5-benzo(1,3)dioxol-5-yl-4-pyridin-2-yl-1H-imidazol-2-yl)benzamide] results in decreased expression of ZNF747 mRNA (PMID 27188386)
- [NOG protein co-treated with the compound co-treated with dorsomorphin co-treated with 4-(5-benzo(1,3)dioxol-5-yl-4-pyridin-2-yl-1H-imidazol-2-yl)benzamide] results in decreased expression of ZNF74 mRNA (PMID 27188386)
- [NOG protein co-treated with the compound co-treated with dorsomorphin co-treated with 4-(5-benzo(1,3)dioxol-5-yl-4-pyridin-2-yl-1H-imidazol-2-yl)benzamide] results in decreased expression of ZNF763 mRNA (PMID 27188386)
- [NOG protein co-treated with the compound co-treated with dorsomorphin co-treated with 4-(5-benzo(1,3)dioxol-5-yl-4-pyridin-2-yl-1H-imidazol-2-yl)benzamide] results in decreased expression of ZNF776 mRNA (PMID 27188386)
- [NOG protein co-treated with the compound co-treated with dorsomorphin co-treated with 4-(5-benzo(1,3)dioxol-5-yl-4-pyridin-2-yl-1H-imidazol-2-yl)benzamide] results in decreased expression of ZNF784 mRNA (PMID 27188386)
- [NOG protein co-treated with the compound co-treated with dorsomorphin co-treated with 4-(5-benzo(1,3)dioxol-5-yl-4-pyridin-2-yl-1H-imidazol-2-yl)benzamide] results in decreased expression of ZNF785 mRNA (PMID 27188386)
- [NOG protein co-treated with the compound co-treated with dorsomorphin co-treated with 4-(5-benzo(1,3)dioxol-5-yl-4-pyridin-2-yl-1H-imidazol-2-yl)benzamide] results in decreased expression of ZNF789 mRNA (PMID 27188386)
- [NOG protein co-treated with the compound co-treated with dorsomorphin co-treated with 4-(5-benzo(1,3)dioxol-5-yl-4-pyridin-2-yl-1H-imidazol-2-yl)benzamide] results in decreased expression of ZNF805 mRNA (PMID 27188386)
- [NOG protein co-treated with the compound co-treated with dorsomorphin co-treated with 4-(5-benzo(1,3)dioxol-5-yl-4-pyridin-2-yl-1H-imidazol-2-yl)benzamide] results in decreased expression of ZNF814 mRNA (PMID 27188386)
- [NOG protein co-treated with the compound co-treated with dorsomorphin co-treated with 4-(5-benzo(1,3)dioxol-5-yl-4-pyridin-2-yl-1H-imidazol-2-yl)benzamide] results in decreased expression of ZNF826P mRNA (PMID 27188386)
- [NOG protein co-treated with the compound co-treated with dorsomorphin co-treated with 4-(5-benzo(1,3)dioxol-5-yl-4-pyridin-2-yl-1H-imidazol-2-yl)benzamide] results in decreased expression of ZNF827 mRNA (PMID 27188386)
- [NOG protein co-treated with the compound co-treated with dorsomorphin co-treated with 4-(5-benzo(1,3)dioxol-5-yl-4-pyridin-2-yl-1H-imidazol-2-yl)benzamide] results in decreased expression of ZNF837 mRNA (PMID 27188386)
- [NOG protein co-treated with the compound co-treated with dorsomorphin co-treated with 4-(5-benzo(1,3)dioxol-5-yl-4-pyridin-2-yl-1H-imidazol-2-yl)benzamide] results in decreased expression of ZNF853 mRNA (PMID 27188386)
- [NOG protein co-treated with the compound co-treated with dorsomorphin co-treated with 4-(5-benzo(1,3)dioxol-5-yl-4-pyridin-2-yl-1H-imidazol-2-yl)benzamide] results in decreased expression of ZNF93 mRNA (PMID 27188386)
- [NOG protein co-treated with the compound co-treated with dorsomorphin co-treated with 4-(5-benzo(1,3)dioxol-5-yl-4-pyridin-2-yl-1H-imidazol-2-yl)benzamide] results in decreased expression of ZPLD1 mRNA (PMID 27188386)
- [NOG protein co-treated with the compound co-treated with dorsomorphin co-treated with 4-(5-benzo(1,3)dioxol-5-yl-4-pyridin-2-yl-1H-imidazol-2-yl)benzamide] results in decreased expression of ZRANB3 mRNA (PMID 27188386)
- [NOG protein co-treated with the compound co-treated with dorsomorphin co-treated with 4-(5-benzo(1,3)dioxol-5-yl-4-pyridin-2-yl-1H-imidazol-2-yl)benzamide] results in decreased expression of ZSCAN16-AS1 mRNA (PMID 27188386)
- [NOG protein co-treated with the compound co-treated with dorsomorphin co-treated with 4-(5-benzo(1,3)dioxol-5-yl-4-pyridin-2-yl-1H-imidazol-2-yl)benzamide] results in decreased expression of ZSCAN18 mRNA (PMID 27188386)
- [NOG protein co-treated with the compound co-treated with dorsomorphin co-treated with 4-(5-benzo(1,3)dioxol-5-yl-4-pyridin-2-yl-1H-imidazol-2-yl)benzamide] results in decreased expression of ZSCAN20 mRNA (PMID 27188386)
- [NOG protein co-treated with the compound co-treated with dorsomorphin co-treated with 4-(5-benzo(1,3)dioxol-5-yl-4-pyridin-2-yl-1H-imidazol-2-yl)benzamide] results in decreased expression of ZSCAN26 mRNA (PMID 27188386)
- [NOG protein co-treated with the compound co-treated with dorsomorphin co-treated with 4-(5-benzo(1,3)dioxol-5-yl-4-pyridin-2-yl-1H-imidazol-2-yl)benzamide] results in decreased expression of ZSCAN30 mRNA (PMID 27188386)

Compound: Valproic Acid (MeSH D014635)
